OR51A2 (olfactory receptor, family 51, subfamily A, member 2)
Signalling relations curated in SPIKE. Organism: Homo sapiens.

- Member of: Olfactory receptors-F51 (family)